Organism: Shigella sonnei (strain Ss046)

Sub-pathway: UDP from UMP (UMPK route)
Step 1 of 1: Uridylate kinase, gene pyrH (SSON_0183), UniProt Q3Z5I7, EC 2.7.4.22
  UMP + ATP = UDP + ADP [RHEA:24400]
  Regulation: Allosterically activated by GTP. Inhibited by UTP.
  Location: Cytoplasm
  Evidence for the pathway: by sequence model

Sub-pathway: CTP from UDP
Step 2 of 2: CTP synthase, gene pyrG (SSON_2937), UniProt Q3YY76, EC 6.3.4.2
  UTP + L-glutamine + ATP + H2O = CTP + L-glutamate + ADP + phosphate + 2 H(+) [RHEA:26426]
  L-glutamine + H2O = L-glutamate + NH4(+) [RHEA:15889]
  UTP + NH4(+) + ATP = CTP + ADP + phosphate + 2 H(+) [RHEA:16597]
  Regulation: Allosterically activated by GTP, when glutamine is the substrate; GTP has no effect on the reaction when ammonia is the substrate. The allosteric effector GTP functions by stabilizing the protein conformation that binds the tetrahedral intermediate(s) formed during glutamine hydrolysis. Inhibited by the product CTP, via allosteric rather than competitive inhibition.
  Function: Catalyzes the ATP-dependent amination of UTP to CTP with either L-glutamine or ammonia as the source of nitrogen. Regulates intracellular CTP levels through interactions with the four ribonucleotide triphosphates.
  Evidence for the pathway: by sequence model

Pathway: CTP biosynthesis via de novo pathway (pyrimidine metabolism) in Shigella sonnei (strain Ss046).
